Reaction: L-threonyl-[protein] (MNXM1090235) + UDP-N-acetyl-alpha-D-glucosamine (MNXM1104529) = 3-O-(N-acetyl-beta-D-glucosaminyl)-L-threonyl-[protein] (MNXM1090445) + UDP (MNXM1102128)
Not balanced or not checked.

The same reaction in each source database:
- Rhea: L-threonyl-[protein] + UDP-N-acetyl-alpha-D-glucosamine = 3-O-(N-acetyl-beta-D-glucosaminyl)-L-threonyl-[protein] + UDP + H(+)

Names: protein O-GlcNAc transferase
EC numbers: 2.4.1.255 (protein O-GlcNAc transferase)
Source identifiers: Rhea 48908
MetaNetX MNXR169305
